# NADPH:ferricytochrome oxidoreductase
KEGG reaction R00106

## Equation
NADPH + 2 Ferricytochrome <=> NADP+ + 2 Ferrocytochrome + H+

## Compounds
NADPH (C00005, C21H30N7O17P3)
NADP+ (C00006, C21H29N7O17P3)
H+ (C00080, H)
Ferricytochrome (C00923)
Ferrocytochrome (C00924)

## Substrate-product pairs
NADPH / NADP+ (RC00001)

## Enzymes
NADPH---hemoprotein reductase (EC 1.6.2.4)
